Caption: Schematic representation of γ-glutamyl cycle in the bovine lens epithelial-cortical layer. Numbers refer to enzymes involved in the cycle. 1: γ-glutamyltransferase; 2: leucine amino peptidase; 3, γ-glutamyl cysteine synthetase; 4: glutathione synthetase. “a” and “b” refer to glutathione and Cys-Gly transporters, respectively. The connection of the cycle with trans-sulfuration pathway (5: cystathionine γ-lyase) and the effect of possible modulators of the cycle are also reported. SB: serine /borate; PPG: propargylglycine; BSO: butionilsulfoximine. Inhibition or activation effects are indicated by “- “ or “+,” respectively. Dashed lines refer to the proposed effects on extralenticular GSSG accumulation exerted by exogenous GSH, Cys-Gly or/and its disulfide derivatives (OXCys-Gly) as emerged from our results.
Paper: Cysteinyl-glycine in the control of glutathione homeostasis in bovine lenses. Gian Marco De Donatis, et al. Mol Vis. 2010;16:1025-1033. PMC2890556, F1
Pathway figure: Schematic representation of Gamma-glutamyl cycle in the bovine lens epithelial-cortical layer
